Pathway: phosphatidylethanolamine biosynthesis
Organism: Bradyrhizobium sp. (strain BTAi1 / ATCC BAA-1182)

Class: Phospholipid metabolism

Sub-pathway: phosphatidylethanolamine from CDP-diacylglycerol
Step 2 of 2: Phosphatidylserine decarboxylase proenzyme, gene psd (BBta_3505), UniProt A5EHF4, EC 4.1.1.65
  a 1,2-diacyl-sn-glycero-3-phospho-L-serine + H(+) = a 1,2-diacyl-sn-glycero-3-phosphoethanolamine + CO2 [RHEA:20828]
  Cofactors: pyruvate
  Location: Cell membrane; Peripheral membrane protein
  Function: Catalyzes the formation of phosphatidylethanolamine (PtdEtn) from phosphatidylserine (PtdSer).
  Evidence for the pathway: by sequence model
